MNXR178635: TORT-RXN.c

Reaction: BOUND-TORT (MNXM496733) = TORT-MONOMER (MNXM683699) + trimethylamine N-oxide (MNXM736072)
Not balanced or not checked.
Compounds:
- BOUND-TORT (MNXM496733; seedM:cpd28709)
- TORT-MONOMER (MNXM683699; seedM:cpd29597)
- trimethylamine N-oxide (MNXM736072; chebi:15724), C3H9NO, charge 0, SMILES C[N+](C)(C)[O-]

The same reaction in each source database:
- ModelSEED rxn29016 (TORT-RXN.c): (CH3)3NO + TORT-MONOMER = BOUND-TORT
